MNXR96810: CO2 transporter via diffusion

Reaction: CO2 (MNXM13) [side 1] = CO2 (MNXM13) [side 2]
Mass and charge balanced. Transport between compartments.
Compounds:
- CO2 (MNXM13; chebi:16526), CO2, charge 0, SMILES O=C=O

The same reaction in each source database:
- BiGG CO2t (CO2 transporter via diffusion): CO2 CO2 [cytosol] = CO2 CO2 [extracellular]
- BiGG CO2ter (CO2 endoplasmic reticular transport via diffusion): CO2 CO2 [endoplasmic reticulum] = CO2 CO2 [cytosol]
- BiGG CO2tex (CO2 transport via diffusion (extracellular to periplasm)): CO2 CO2 [periplasm] = CO2 CO2 [extracellular]
- BiGG CO2tg (CO2 Golgi transport): CO2 CO2 [Golgi] = CO2 CO2 [cytosol]
- BiGG CO2th (CO2 chloroplast transport): CO2 CO2 [chloroplast] = CO2 CO2 [cytosol]
- BiGG CO2tm (CO2 transport diffusion mitochondrial): CO2 CO2 [mitochondrion] = CO2 CO2 [cytosol]
- BiGG CO2tn (CO2 nuclear transport via diffusion): CO2 CO2 [cytosol] = CO2 CO2 [nucleus]
- BiGG CO2tp (CO2 peroxisomal transport): CO2 CO2 [peroxisome] = CO2 CO2 [cytosol]
- BiGG CO2tpp (CO2 transporter via diffusion (periplasm)): CO2 CO2 [cytosol] = CO2 CO2 [periplasm]
- BiGG CO2tv (CO2 vacuolar transport): CO2 CO2 [vacuole] = CO2 CO2 [cytosol]
- BiGG EX_co2_e (CO2 exchange): CO2 CO2 [model boundary] = CO2 CO2 [extracellular]
- MetaCyc TRANS-RXN0-545 (passive diffusion of CO2): CO2 [outside] <=> CO2 [inside]
- Rhea 74891: CO2(out) = CO2(in)
- ModelSEED rxn05467 (CO2 transporter via diffusion; CO2 transport; CO2 transport (diffusion); CO2 transport out via diffusion; CO2 transport via diffusion; CO2t; CO2transporterviadiffusion; EX_co2_e; Transport of CO2; passive diffusion of CO2; transport of co2 (passive)): CO2 [outside] = CO2 [inside]
- ModelSEED rxn08237 (CO2 transport via diffusion (extracellular to periplasm); CO2 transport; CO2 transport (diffusion); CO2 transport out via diffusion; CO2 transport via diffusion; CO2 transporter via diffusion; CO2tex; CO2transporterviadiffusion; EX_co2_e; Transport of CO2; passive diffusion of CO2; transport of co2 (passive)): CO2 [inside] = CO2 [outside]
- ModelSEED rxn08238 (CO2 transporter via diffusion (periplasm); CO2 transport; CO2 transport (diffusion); CO2 transport out via diffusion; CO2 transport via diffusion; CO2 transporter via diffusion; CO2tpp; CO2transporterviadiffusion; EX_co2_e; Transport of CO2; passive diffusion of CO2; transport of co2 (passive)): CO2 [outside] = CO2 [inside]
- ModelSEED rxn09706 (CO2 Golgi transport; CO2 transport; CO2 transport (diffusion); CO2 transport out via diffusion; CO2 transport via diffusion; CO2 transporter via diffusion; CO2tg; CO2transporterviadiffusion; EX_co2_e; Transport of CO2; passive diffusion of CO2; transport of co2 (passive)): CO2 [inside] = CO2 [outside]
- ModelSEED rxn09775 (Transport of CO2, mitochondrial; CO2 transport; CO2 transport (diffusion); CO2 transport out via diffusion; CO2 transport via diffusion; CO2 transporter via diffusion; CO2transporterviadiffusion; EX_co2_e; Transport of CO2; U110; passive diffusion of CO2; transport of co2 (passive)): CO2 [inside] = CO2 [outside]
- ModelSEED rxn09821 (CO2 nuclear transport via diffusion; CO2 transport; CO2 transport (diffusion); CO2 transport out via diffusion; CO2 transport via diffusion; CO2 transporter via diffusion; CO2tn; CO2transporterviadiffusion; EX_co2_e; Transport of CO2; passive diffusion of CO2; transport of co2 (passive)): CO2 [outside] = CO2 [inside]
- ModelSEED rxn09860 (CO2 peroxisomal transport; CO2 transport; CO2 transport (diffusion); CO2 transport out via diffusion; CO2 transport via diffusion; CO2 transporter via diffusion; CO2tp; CO2transporterviadiffusion; EX_co2_e; Transport of CO2; passive diffusion of CO2; transport of co2 (passive)): CO2 [inside] = CO2 [outside]
- ModelSEED rxn09876 (CO2 vacuolar transport; CO2 transport; CO2 transport (diffusion); CO2 transport out via diffusion; CO2 transport via diffusion; CO2 transporter via diffusion; CO2transporterviadiffusion; CO2tv; EX_co2_e; Transport of CO2; passive diffusion of CO2; transport of co2 (passive)): CO2 [inside] = CO2 [outside]
- ModelSEED rxn31163 (R_TCP2; CO2 transport; CO2 transport (diffusion); CO2 transport out via diffusion; CO2 transport via diffusion; CO2 transporter via diffusion; CO2transporterviadiffusion; EX_co2_e; Transport of CO2; passive diffusion of CO2; transport of co2 (passive)): CO2 [inside] = CO2 [outside]
- ModelSEED rxn33396 (CO2 transport; CO2 transport (diffusion); CO2 transport out via diffusion; CO2 transport via diffusion; CO2 transporter via diffusion; CO2transporterviadiffusion; EX_co2_e; TR_met405_c_r; Transport of CO2; passive diffusion of CO2; transport of co2 (passive)): CO2 [inside] = CO2 [outside]
- VMH CO2t: Carbon dioxide [extracellular] => Carbon dioxide [cytosol]
- VMH CO2ter: Carbon dioxide [cytosol] => Carbon dioxide [endoplasmic reticulum]
- VMH CO2tex: Carbon dioxide [extracellular] => Carbon dioxide [periplasm]
- VMH CO2tg: Carbon dioxide [cytosol] => Carbon dioxide [Golgi]
- VMH CO2tm: Carbon dioxide [cytosol] => Carbon dioxide [mitochondrion]
- VMH CO2tn: Carbon dioxide [nucleus] => Carbon dioxide [cytosol]
- VMH CO2tp: Carbon dioxide [cytosol] => Carbon dioxide [peroxisome]
- VMH CO2tpp: Carbon dioxide [periplasm] => Carbon dioxide [cytosol]
